doxazosin
Type: synthetic organic, approved drug

Targets:
1. α1A-adrenoceptor [ADRA1A] (antagonist; pKi 8.4-9.3; human; PMID 32608144, 31285236)
2. α1B-adrenoceptor [ADRA1B] (antagonist; pKi 8.5-9.1; human; PMID 32608144)
3. α1D-adrenoceptor [ADRA1D] (antagonist; pKi 8.3-9.1; human; PMID 32608144)